alpha-Aminoadipate carrier protein LysW (cpd21125) in ModelSEED biochemistry

formula C5H7NO4R, charge -1; SMILES *[NH2+][C@@H](CCC(=O)[O-])C(=O)[O-]

Synonyms: C-terminal L-glutamo group(2-); C-terminal L-glutamo(2-) residue; C-terminal-L-glutamyl residue; L-glutamo(2-) residue; LysW-C-Terminal-L-Glutamate; Pup-C-terminal-L-glutamate; [LysW]; a [prokaryotic ubiquitin-like protein] C-terminal L-glutamate

KEGG C19885; MetaCyc LysW-C-Terminal-L-Glutamate, Pup-C-terminal-L-glutamate; ChEBI 78525

Formed in:
- H2O + LysW-gamma-L-lysine <=> L-Lysine + alpha-Aminoadipate carrier protein LysW (rxn16621, EC 3.5.1.ai)
- H2O + N6-Pup-gamma-L-glutamyl-protein-L-lysine <=> alpha-Aminoadipate carrier protein LysW + Protein-L-lysine (rxn40682, EC 3.4.99.M1)
- H2O + Pup-C-terminal-L-glutamine <=> NH3 + alpha-Aminoadipate carrier protein LysW (rxn45186, EC 3.5.1.119)
- H2O + LysW-L-ornithine <=> Ornithine + alpha-Aminoadipate carrier protein LysW (rxn47731)
Consumed in:
- ATP + L-2-Aminoadipate + alpha-Aminoadipate carrier protein LysW <=> ADP + Phosphate + H+ + LysW-gamma-L-alpha-aminoadipate (rxn16617, EC 6.3.2.-, 6.3.2.43)
- ATP + L-Glutamate + alpha-Aminoadipate carrier protein LysW <=> ADP + Phosphate + H+ + LysW-L-glutamate (rxn41791, EC 6.3.2.M4)
- ATP + alpha-Aminoadipate carrier protein LysW + Protein-L-lysine <=> ADP + Phosphate + H+ + N6-Pup-gamma-L-glutamyl-protein-L-lysine (rxn47447, EC 6.3.1.19)